Reactions of EC class 1.14.11 outside named pathways (BKMS-react) (part 1 of 2)

- phytanoyl-CoA dioxygenase (EC 1.14.11.18): phytanoyl-CoA + 2-oxoglutarate + O2 = 2-hydroxyphytanoyl-CoA + succinate + CO2
   note: natural substrates
   ids: KEGG R05722; MetaCyc 1.14.11.18-RXN; BRENDA BR29134
- flavanone 3-dioxygenase (EC 1.14.11.9): a (2S)-flavan-4-one + 2-oxoglutarate + O2 = a (2R,3R)-dihydroflavonol + succinate + CO2
   note: natural substrates
   ids: KEGG R07329; MetaCyc 1.14.11.9-RXN; BRENDA BR40447,BS374957
- thymine dioxygenase (EC 1.14.11.6): thymine + 2-oxoglutarate + O2 = 5-hydroxymethyluracil + succinate + CO2
   note: natural substrates
   ids: KEGG R01412; MetaCyc THYMINE-DIOXYGENASE-RXN; BRENDA BR40449
- pyrimidine-deoxynucleoside 2'-dioxygenase (EC 1.14.11.3): 2'-deoxyuridine + 2-oxoglutarate + O2 = uridine + succinate + CO2
   note: natural substrates
   ids: KEGG R01879; MetaCyc 1.14.11.3-RXN; BRENDA BR40451
- pyrimidine-deoxynucleoside 1'-dioxygenase (EC 1.14.11.10): 2'-deoxyuridine + 2-oxoglutarate + O2 = uracil + 2-deoxyribonolactone + succinate + CO2
   note: natural substrates
   ids: KEGG R02486; MetaCyc 1.14.11.10-RXN; BRENDA BR40458
- [histone H3]-dimethyl-L-lysine36 demethylase (EC 1.14.11.27); [histone H3]-trimethyl-L-lysine4 demethylase (EC 1.14.11.67); [histone H3]-trimethyl-L-lysine36 demethylase (EC 1.14.11.69): a [histone H3]-N6,N6-dimethyl-L-lysine36 + 2 2-oxoglutarate + 2 O2 = a [histone H3]-L-lysine36 + 2 succinate + 2 formaldehyde + 2 CO2
   note: natural substrates, protein
   ids: MetaCyc RXN-13186; BRENDA BR48744
- [histone H3]-dimethyl-L-lysine36 demethylase (EC 1.14.11.27); [histone H3]-trimethyl-L-lysine9 demethylase (EC 1.14.11.66); [histone H3]-trimethyl-L-lysine36 demethylase (EC 1.14.11.69): a [histone H3]-N6,N6-dimethyl-L-lysine36 + 2-oxoglutarate + O2 = a [histone H3]-N6-methyl-L-lysine36 + succinate + formaldehyde + CO2
   note: natural substrates, protein
   ids: MetaCyc RXN-20631; BRENDA BR48745
- proline 3-hydroxylase (EC 1.14.11.28): L-proline + 2-oxoglutarate + O2 = cis-3-hydroxy-L-proline + succinate + CO2
   note: natural substrates
   ids: MetaCyc 1.14.11.28-RXN; BRENDA BR48760
- [histone H3]-trimethyl-L-lysine9 demethylase (EC 1.14.11.66): a [histone H3]-N6,N6,N6-trimethyl-L-lysine9 + 2 2-oxoglutarate + 2 O2 = a [histone H3]-N6-methyl-L-lysine9 + 2 succinate + 2 formaldehyde + 2 CO2
   note: natural substrates, protein
   ids: MetaCyc RXN-20642; BRENDA BR48960
- [histone H3]-dimethyl-L-lysine36 demethylase (EC 1.14.11.27); [histone H3]-dimethyl-L-lysine9 demethylase (EC 1.14.11.65); [histone H3]-trimethyl-L-lysine4 demethylase (EC 1.14.11.67): a [histone H3]-N6,N6,N6-trimethyl-L-lysine4 + 3 2-oxoglutarate + 3 O2 = a [histone H3]-L-lysine4 + 3 succinate + 3 formaldehyde + 3 CO2
   note: natural substrates, protein
   ids: MetaCyc RXN-20594; BRENDA BR48961
- L-proline cis-4-hydroxylase (EC 1.14.11.56): L-proline + 2-oxoglutarate + O2 = cis-4-hydroxy-L-proline + succinate + CO2
   note: natural substrates
   ids: MetaCyc RXN-14244; BRENDA BR49142
- pentalenolactone F synthase (EC 1.14.11.36): pentalenolactone D + 2 2-oxoglutarate + 2 O2 = pentalenolactone F + 2 succinate + 2 CO2 + H2O
   note: natural substrates
   ids: MetaCyc RXN-13751; BRENDA BR50258
- L-asparagine hydroxylase (EC 1.14.11.39): L-asparagine + 2-oxoglutarate + O2 = (2S,3S)-3-hydroxyasparagine + succinate + CO2
   note: natural substrates
   ids: MetaCyc RXN-14123; SABIO-RK 16096; BRENDA BR50569
- enduracididine beta-hydroxylase (EC 1.14.11.40): L-enduracididine + 2-oxoglutarate + O2 = (3S)-3-hydroxy-L-enduracididine + succinate + CO2
   note: natural substrates
   ids: MetaCyc RXN-14541; BRENDA BR50570
- (S)-dichlorprop dioxygenase (2-oxoglutarate) (EC 1.14.11.43); (R)-dichlorprop dioxygenase (2-oxoglutarate) (EC 1.14.11.44): (R)-2-(4-chloro-2-methylphenoxy)propanoate + 2-oxoglutarate + O2 = 4-chloro-2-methylphenol + pyruvate + succinate + CO2
   note: natural substrates
   ids: MetaCyc RXN-14822; BRENDA BR50572
- (R)-dichlorprop dioxygenase (2-oxoglutarate) (EC 1.14.11.44): (R)-(2,4-dichlorophenoxy)propanoate + 2-oxoglutarate + O2 = 2,4-dichlorophenol + pyruvate + succinate + CO2
   note: natural substrates
   ids: MetaCyc RXN-14823; BRENDA BR50573
- (S)-dichlorprop dioxygenase (2-oxoglutarate) (EC 1.14.11.43): (S)-2-(4-chloro-2-methylphenoxy)propanoate + 2-oxoglutarate + O2 = 4-chloro-2-methylphenol + pyruvate + succinate + CO2
   note: natural substrates
   ids: MetaCyc RXN-14820; BRENDA BR50574
- (S)-dichlorprop dioxygenase (2-oxoglutarate) (EC 1.14.11.43): (S)-(2,4-dichlorophenoxy)propanoate + 2-oxoglutarate + O2 = 2,4-dichlorophenol + pyruvate + succinate + CO2
   note: natural substrates
   ids: MetaCyc RXN-14821; BRENDA BR50575
- L-isoleucine 4-hydroxylase (EC 1.14.11.45): L-isoleucine + 2-oxoglutarate + O2 = (4S)-4-hydroxy-L-isoleucine + succinate + CO2
   note: natural substrates
   ids: MetaCyc RXN-13635; BRENDA BR51026,BS429295
- xanthine dioxygenase (EC 1.14.11.48): xanthine + 2-oxoglutarate + O2 = urate + succinate + CO2
   note: natural substrates
   ids: MetaCyc RXN-15841; BRENDA BR51293
- uridine-5'-phosphate dioxygenase (EC 1.14.11.49): UMP + 2-oxoglutarate + O2 = 5'-dehydrouridine + succinate + CO2 + phosphate
   note: natural substrates
   ids: MetaCyc RXN-14397; BRENDA BR51492
- DNA N6-methyladenine demethylase (EC 1.14.11.51): DNA 6-methylaminopurine + 2-Oxoglutarate + Oxygen <=> DNA adenine + Formaldehyde + Succinate + CO2
   note: natural substrates, nucleotide
   ids: MetaCyc RXN-17812; BRENDA BR51691
- mRNA N6-methyladenine demethylase (EC 1.14.11.53): N6-methyladenine in mRNA + 2-oxoglutarate + O2 = adenine in mRNA + formaldehyde + succinate + CO2
   note: natural substrates, nucleotide
   ids: MetaCyc RXN-17811; BRENDA BR51693
- mRNA N1-methyladenine demethylase (EC 1.14.11.54): N1-methyladenine in mRNA + 2-oxoglutarate + O2 = adenine in mRNA + formaldehyde + succinate + CO2
   note: natural substrates, nucleotide
   ids: MetaCyc RXN-17810; BRENDA BR51734
- ornithine lipid ester-linked acyl 2-hydroxylase (EC 1.14.11.58): Ornithine lipid + 2-Oxoglutarate + Oxygen <=> 2-Hydroxyornithine lipid + Succinate + CO2
   note: natural substrates
   ids: MetaCyc RXN-18677; BRENDA BR52284
- scopoletin 8-hydroxylase (EC 1.14.11.60): scopoletin + 2-oxoglutarate + O2 = fraxetin + succinate + CO2
   note: natural substrates
   ids: MetaCyc RXN-20027; BRENDA BR52512
- peptidyl-lysine (3S)-dioxygenase (EC 1.14.11.63): Protein lysine + 2-Oxoglutarate + Oxygen <=> [Protein]-(3S)-3-hydroxy-L-lysine + Succinate + CO2
   note: natural substrates, protein
   ids: MetaCyc RXN-20177; BRENDA BR52668,BS448336
- [histone H3]-dimethyl-L-lysine36 demethylase (EC 1.14.11.27); [histone H3]-trimethyl-L-lysine36 demethylase (EC 1.14.11.69): a [histone H3]-N6-methyl-L-lysine36 + 2-oxoglutarate + O2 = a [histone H3]-L-lysine36 + succinate + formaldehyde + CO2
   note: natural substrates, protein
   ids: MetaCyc RXN-20637; BRENDA BR52782
- [histone H3]-dimethyl-L-lysine36 demethylase (EC 1.14.11.27); [histone H3]-dimethyl-L-lysine9 demethylase (EC 1.14.11.65); [histone H3]-trimethyl-L-lysine9 demethylase (EC 1.14.11.66); [histone H3]-trimethyl-L-lysine4 demethylase (EC 1.14.11.67): a [histone H3]-N6,N6,N6-trimethyl-L-lysine9 + 2-oxoglutarate + O2 = a [histone H3]-N6,N6-dimethyl-L-lysine9 + succinate + formaldehyde + CO2
   note: natural substrates, protein
   ids: MetaCyc RXN-20623; BRENDA BR52783
- [histone H3]-dimethyl-L-lysine9 demethylase (EC 1.14.11.65); [histone H3]-trimethyl-L-lysine9 demethylase (EC 1.14.11.66): a [histone H3]-N6,N6-dimethyl-L-lysine9 + 2-oxoglutarate + O2 = a [histone H3]-N6-methyl-L-lysine9 + succinate + formaldehyde + CO2
   note: natural substrates, protein
   ids: MetaCyc RXN-20629; BRENDA BR52784
- [histone H3]-dimethyl-L-lysine9 demethylase (EC 1.14.11.65); [histone H3]-trimethyl-L-lysine4 demethylase (EC 1.14.11.67): a [histone H3]-N6,N6-dimethyl-L-lysine4 + 2-oxoglutarate + O2 = a [histone H3]-N6-methyl-L-lysine4 + succinate + formaldehyde + CO2
   note: natural substrates, protein
   ids: MetaCyc RXN-20628; BRENDA BR52785
- [histone H3]-dimethyl-L-lysine36 demethylase (EC 1.14.11.27); [histone H3]-dimethyl-L-lysine9 demethylase (EC 1.14.11.65); [histone H3]-trimethyl-L-lysine9 demethylase (EC 1.14.11.66); [histone H3]-trimethyl-L-lysine4 demethylase (EC 1.14.11.67): a [histone H3]-N6-methyl-L-lysine4 + 2-oxoglutarate + O2 = a [histone H3]-L-lysine4 + succinate + formaldehyde + CO2
   note: natural substrates, protein
   ids: MetaCyc RXN-20634; BRENDA BR52786
- [histone H3]-dimethyl-L-lysine36 demethylase (EC 1.14.11.27); [histone H3]-dimethyl-L-lysine9 demethylase (EC 1.14.11.65); [histone H3]-trimethyl-L-lysine9 demethylase (EC 1.14.11.66); [histone H3]-trimethyl-L-lysine4 demethylase (EC 1.14.11.67): a [histone H3]-N6,N6-dimethyl-L-lysine9 + 2 2-oxoglutarate + 2 O2 = a [histone H3]-L-lysine9 + 2 succinate + 2 formaldehyde + 2 CO2
   note: natural substrates, protein
   ids: MetaCyc RXN-20641; BRENDA BR52789
- [histone H3]-dimethyl-L-lysine9 demethylase (EC 1.14.11.65); [histone H3]-trimethyl-L-lysine9 demethylase (EC 1.14.11.66): a [histone H3]-N6-methyl-L-lysine9 + 2-oxoglutarate + O2 = a [histone H3]-L-lysine9 + succinate + formaldehyde + CO2
   note: natural substrates, protein
   ids: MetaCyc RXN-20635; BRENDA BR52790
- [histone H3]-trimethyl-L-lysine27 demethylase (EC 1.14.11.68): a [histone H3]-N6,N6,N6-trimethyl-L-lysine27 + 2 2-oxoglutarate + 2 O2 = a [histone H3]-N6-methyl-L-lysine27 + 2 succinate + 2 formaldehyde + 2 CO2
   note: natural substrates, protein
   ids: MetaCyc RXN-20640; BRENDA BR52791
- [histone H3]-trimethyl-L-lysine27 demethylase (EC 1.14.11.68): a [histone H3]-N6,N6,N6-trimethyl-L-lysine27 + 2-oxoglutarate + O2 = a [histone H3]-N6,N6-dimethyl-L-lysine27 + succinate + formaldehyde + CO2
   note: natural substrates, protein
   ids: MetaCyc RXN-20624; BRENDA BR52792,BS449033
- [histone H3]-dimethyl-L-lysine9 demethylase (EC 1.14.11.65); [histone H3]-trimethyl-L-lysine27 demethylase (EC 1.14.11.68): a [histone H3]-N6,N6-dimethyl-L-lysine27 + 2-oxoglutarate + O2 = a [histone H3]-N6-methyl-L-lysine27 + succinate + formaldehyde + CO2
   note: natural substrates, protein
   ids: MetaCyc RXN-20630; BRENDA BR52793,BS449043
- [histone H3]-trimethyl-L-lysine9 demethylase (EC 1.14.11.66); [histone H3]-trimethyl-L-lysine36 demethylase (EC 1.14.11.69): a [histone H3]-N6,N6,N6-trimethyl-L-lysine36 + 2 2-oxoglutarate + 2 O2 = a [histone H3]-N6-methyl-L-lysine36 + 2 succinate + 2 formaldehyde + 2 CO2
   note: natural substrates, protein
   ids: MetaCyc RXN-20643; BRENDA BR52794
- [histone H3]-dimethyl-L-lysine36 demethylase (EC 1.14.11.27); [histone H3]-trimethyl-L-lysine9 demethylase (EC 1.14.11.66); [histone H3]-trimethyl-L-lysine36 demethylase (EC 1.14.11.69): a [histone H3]-N6,N6,N6-trimethyl-L-lysine36 + 2-oxoglutarate + O2 = a [histone H3]-N6,N6-dimethyl-L-lysine36 + succinate + formaldehyde + CO2
   note: natural substrates, protein
   ids: MetaCyc RXN-20625; BRENDA BR52795
- L-isoleucine 31-dioxygenase (EC 1.14.11.74): L-isoleucine + 2-oxoglutarate + O2 = 31-hydroxy-L-isoleucine + succinate + CO2
   note: natural substrates
   ids: MetaCyc RXN-21280; BRENDA BR53011
- 31-hydroxy-L-isoleucine 4-dioxygenase (EC 1.14.11.75): 31-hydroxy-L-isoleucine + 2-oxoglutarate + O2 = (4S)-31,4-dihydroxy-L-isoleucine + succinate + CO2
   note: natural substrates
   ids: MetaCyc RXN-21281; BRENDA BR53012
- [protein]-arginine 3-hydroxylase (EC 1.14.11.73): [protein]-L-arginine + 2-oxoglutarate + O2 = [protein]-(3R)-3-hydroxy-L-arginine + succinate + CO2
   note: natural substrates, protein
   ids: MetaCyc RXN-20590; BRENDA BR53101
- alkyl sulfatase (EC 1.14.11.77): a primary alkyl sulfate ester + 2-oxoglutarate + O2 = an aldehyde + succinate + CO2 + sulfate
   note: natural substrates, generic
   ids: MetaCyc RXN-17674; BRENDA BR53275
- (R)-3-[(carboxymethyl)amino]fatty acid dioxygenase/decarboxylase (EC 1.14.11.78): a (3R)-3-[(carboxylmethyl)amino]fatty acid + 2 2-oxoglutarate + 2 O2 = a (3R)-3-isocyanyl-fatty acid + 2 succinate + 3 CO2 + 2 H2O
   note: natural substrates
   ids: MetaCyc RXN-22675; BRENDA BR53450
- protein-L-histidine (3S)-3-hydroxylase (EC 1.14.11.79): a [protein]-L-histidine + 2-oxoglutarate + O2 = a [protein]-(3S)-3-hydroxy-L-histidine + succinate + CO2
   note: natural substrates, protein
   ids: MetaCyc RXN-22839; BRENDA BR53453
- [histone H3]-trimethyl-L-lysine4 demethylase (EC 1.14.11.67): [histone H3]-N6,N6,N6-trimethyl-L-lysine4 + 2-oxoglutarate + O2 = [histone H3]-N6,N6-dimethyl-L-lysine4 + succinate + formaldehyde + CO2
   note: natural substrates, protein
   ids: MetaCyc RXN-20622; BRENDA BS402993,BS463119
- DNA oxidative demethylase (EC 1.14.11.33): 1-methyl-dATP + 2-oxoglutarate + O2 = dATP + formaldehyde + succinate + CO2
   note: natural substrates
   ids: MetaCyc RXN0-7280; BRENDA BS416016
- DNA oxidative demethylase (EC 1.14.11.33): 1-methyl-dAMP + 2-oxoglutarate + O2 = dAMP + formaldehyde + succinate + CO2
   note: natural substrates
   ids: MetaCyc RXN-18739; BRENDA BS416431
- DNA oxidative demethylase (EC 1.14.11.33): 1-methyladenine + O2 + 2-oxoglutarate = adenine + CO2 + formaldehyde + succinate + H+
   note: natural substrates
   ids: MetaCyc RXN0-984; BRENDA BS422265
-  (EC 1.14.11); L-isoleucine 4-hydroxylase (EC 1.14.11.45): L-leucine + 2-oxoglutarate + O2 = 4-hydroxy-L-leucine + succinate + CO2
   note: natural substrates
   ids: MetaCyc RXN-13636; BRENDA BS430322
-  (EC 1.14.11); L-isoleucine 4-hydroxylase (EC 1.14.11.45); L-isoleucine 31-dioxygenase (EC 1.14.11.74): L-methionine + 2-oxoglutarate + O2 = L-methionine (S)-sulfoxide + succinate + CO2
   note: natural substrates
   ids: MetaCyc RXN-13638; BRENDA BS430327,BS430328
- DNA oxidative demethylase (EC 1.14.11.33): N1-methyladenine in DNA + 2-oxoglutarate + O2 = adenine in DNA + formaldehyde + succinate + CO2
   note: natural substrates, nucleotide
   ids: MetaCyc RXN-18737; BRENDA BS439768
- DNA oxidative demethylase (EC 1.14.11.33): N3-methylcytosine in DNA + 2-oxoglutarate + O2 = cytosine in DNA + formaldehyde + succinate + CO2
   note: natural substrates, nucleotide
   ids: MetaCyc RXN-18738; BRENDA BS439771
-  (EC 1.14.11): 2-oxoglutarate + dioxygen + L-arginine + H+ = ethene + CO2 + succinate + guanidinium + (S)-1-pyrroline-5-carboxylate + H2O
   note: This is an overall reaction catalyzed by the enzyme |FRAME: MONOMER-16773|. The enzyme catalyzes two simultaneous reactions. In one reaction 2-oxoglutarate is dioxygenated to form one molecule of ethylene and three molecules of carbon dioxide. In the other reaction both 2-oxoglutarate and |FRAME: ARG| are mono-oxygenated to yield |FRAME: SUC| plus |FRAME: CARBON-DIOXIDE| and |FRAME: CPD-13518|, respectively. The latter is further transformed to |FRAME: CPD0-1470| and |FRAME: L-DELTA1-PYRROLINE_5-CARBOXYLATE|.; natural substrates
   ids: MetaCyc RXN-12535; BRENDA BS440097
- [histone H3]-dimethyl-L-lysine9 demethylase (EC 1.14.11.65): [histone H4]-N6-methyl-L-lysine 20 + 2-oxoglutarate + O2 = [histone H4]-L-lysine 20 + succinate + formaldehyde + CO2
   note: natural substrates, protein
   ids: MetaCyc RXN-20639; BRENDA BS450888
- alkyl sulfatase (EC 1.14.11.77): 2-ethylhexyl sulfate + 2-oxoglutarate + O2 = 2-ethylhexanal + succinate + CO2 + sulfate
   note: natural substrates
   ids: MetaCyc RXN-20181; BRENDA BS458923
- alkyl sulfatase (EC 1.14.11.77): decyl sulfate + 2-oxoglutarate + O2 = decanal + succinate + CO2 + sulfate
   note: natural substrates
   ids: MetaCyc RXN-20187; BRENDA BS459602
- alkyl sulfatase (EC 1.14.11.77): dodecyl sulfate + 2-oxoglutarate + O2 = dodecanal + succinate + CO2 + sulfate
   note: natural substrates
   ids: MetaCyc RXN-20188; BRENDA BS459634
- alkyl sulfatase (EC 1.14.11.77): heptyl sulfate + 2-oxoglutarate + O2 = heptanal + succinate + CO2 + sulfate
   note: natural substrates
   ids: MetaCyc RXN-20184; BRENDA BS459735
- alkyl sulfatase (EC 1.14.11.77): hexyl sulfate + 2-oxoglutarate + O2 = hexanal + succinate + CO2 + sulfate
   note: natural substrates
   ids: MetaCyc RXN-20183; BRENDA BS459745
- alkyl sulfatase (EC 1.14.11.77): nonyl sulfate + 2-oxoglutarate + O2 = nonanal + succinate + CO2 + sulfate
   note: natural substrates
   ids: MetaCyc RXN-20186; BRENDA BS459823
- alkyl sulfatase (EC 1.14.11.77): octyl sulfate + 2-oxoglutarate + O2 = octanal + succinate + CO2 + sulfate
   note: natural substrates
   ids: MetaCyc RXN-20185; BRENDA BS459832
- alkyl sulfatase (EC 1.14.11.77): pentyl sulfate + 2-oxoglutarate + O2 = pentanal + succinate + CO2 + sulfate
   note: natural substrates
   ids: MetaCyc RXN-20182; BRENDA BS459866
- gibberellin-44 dioxygenase (EC 1.14.11.12): gibberellin 44 + 2-oxoglutarate + O2 = gibberellin 19 + succinate + CO2
   note: natural substrates
   ids: KEGG R07184; BRENDA BR37182
- gibberellin-44 dioxygenase (EC 1.14.11.12); procollagen-proline 4-dioxygenase (EC 1.14.11.2): procollagen L-proline + 2-oxoglutarate + O2 = procollagen trans-4-hydroxy-L-proline + succinate + CO2
   note: natural substrates
   ids: KEGG R03219; SABIO-RK 8439; BRENDA BR40452
- peptide-aspartate beta-dioxygenase (EC 1.14.11.16): peptide-L-aspartate + 2-oxoglutarate + O2 = peptide-3-hydroxy-L-aspartate + succinate + CO2
   note: natural substrates
   ids: KEGG R04073; BRENDA BR40453
- 2-aminoethylphosphonate dioxygenase (EC 1.14.11.46): (2-aminoethyl)phosphonate + 2-oxoglutarate + O2 = (2-amino-1-hydroxyethyl)phosphonate + succinate + CO2
   note: natural substrates
   ids: BRENDA BR51027
- [2-(trimethylamino)ethyl]phosphonate dioxygenase (EC 1.14.11.72): [2-(Trimethylamino)ethyl]phosphonate + 2-Oxoglutarate + Oxygen <=> [(1R)-1-Hydroxy-2-(trimethylamino)ethyl]phosphonate + Succinate + CO2
   note: natural substrates
   ids: BRENDA BR53066
- thymine dioxygenase (EC 1.14.11.6): 5-Hydroxymethyluracil + 2-Oxoglutarate + Oxygen <=> Uracil 5-carbaldehyde + Succinate + CO2 + H2O
   note: natural substrates
   ids: KEGG R08610; BRENDA BS288664
- thymine dioxygenase (EC 1.14.11.6): 5-formyluracil + 2-oxoglutarate + O2 = 5-carboxyuracil + succinate + CO2
   note: natural substrates
   ids: KEGG R08611; BRENDA BS288665
- [histone H3]-dimethyl-L-lysine36 demethylase (EC 1.14.11.27); [histone H3]-dimethyl-L-lysine9 demethylase (EC 1.14.11.65); [histone H3]-trimethyl-L-lysine9 demethylase (EC 1.14.11.66); [histone H3]-trimethyl-L-lysine4 demethylase (EC 1.14.11.67); [histone H3]-trimethyl-L-lysine27 demethylase (EC 1.14.11.68); [histone H3]-trimethyl-L-lysine36 demethylase (EC 1.14.11.69): protein N6,N6-dimethyl-L-lysine + 2-oxoglutarate + O2 = protein N6-methyl-L-lysine + succinate + formaldehyde + CO2
   note: natural substrates
   ids: BRENDA BS385629
- (R)-3-[(carboxymethyl)amino]fatty acid dioxygenase/decarboxylase (EC 1.14.11.78): (3R)-3-[(Carboxylmethyl)amino]fatty acid + 2-Oxoglutarate + Oxygen <=> (3R)-3-{[Carboxy(hydroxy)methyl]amino}fatty acid + Succinate + CO2
   note: natural substrates
   ids: MetaCyc RXN-22673
- (R)-3-[(carboxymethyl)amino]fatty acid dioxygenase/decarboxylase (EC 1.14.11.78): (3R)-3-{[Carboxy(hydroxy)methyl]amino}fatty acid + 2-Oxoglutarate + Oxygen <=> (3R)-3-Isocyanyl-fatty acid + Succinate + 2 CO2 + 2 H2O
   note: natural substrates
   ids: MetaCyc RXN-22674
-  (EC 1.14.11);  (EC 1.14.11.ba): DNA 5-methylcytosine + 2-Oxoglutarate + Oxygen <=> DNA 5-hydroxymethylcytosine + Succinate + CO2
   note: natural substrates, nucleotide
   ids: MetaCyc RXN-23268
- hyoscyamine (6S)-dioxygenase (EC 1.14.11.11): 6,7-dehydrohyoscyamine + 2-oxoglutarate + O2 = scopolamine + succinate + CO2
   note: natural substrates
   ids: SABIO-RK 12774; BRENDA BS288761
- [histone H3]-dimethyl-L-lysine36 demethylase (EC 1.14.11.27); [histone H3]-dimethyl-L-lysine9 demethylase (EC 1.14.11.65); [histone H3]-trimethyl-L-lysine4 demethylase (EC 1.14.11.67): Protein N6-methyl-L-lysine + 2-Oxoglutarate + Oxygen <=> Protein lysine + Succinate + Formaldehyde + CO2
   note: natural substrates
   ids: 
- [histone H3]-dimethyl-L-lysine36 demethylase (EC 1.14.11.27); [histone H3]-dimethyl-L-lysine9 demethylase (EC 1.14.11.65): Protein N6,N6-dimethyl-L-lysine + 2 2-Oxoglutarate + 2 Oxygen <=> Protein lysine + 2 Succinate + 2 Formaldehyde + 2 CO2
   note: natural substrates
   ids: 
- tRNAPhe (7-(3-amino-3-carboxypropyl)wyosine37-C2)-hydroxylase (EC 1.14.11.42): 7-[(3S)-(3-Amino-3-carboxypropyl)]wyosine in tRNA(Phe) + 2-Oxoglutarate + Oxygen <=> 7-(2-Hydroxy-3-amino-3-carboxypropyl)wyosine in tRNA(Phe) + Succinate + CO2
   note: natural substrates, nucleotide
   ids: 
-  (EC 1.14.11): KDO2-lipid A + 2-Oxoglutarate + Oxygen <=> (S)-2-Hydroxymyristate-modified lipid A + Succinate + CO2
   note: natural substrates
   ids: 
-  (EC 1.14.11): gamma-L-Glutamyl-L-propargylglycine + 2-Oxoglutarate + Oxygen <=> L-gamma-Glutamyl-(3R)-L-beta-ethynylserine + Succinate + CO2
   note: natural substrates
   ids: 
- [histone H3]-trimethyl-L-lysine9 demethylase (EC 1.14.11.66); [histone H3]-trimethyl-L-lysine27 demethylase (EC 1.14.11.68); [histone H3]-trimethyl-L-lysine36 demethylase (EC 1.14.11.69): Protein N6,N6,N6-trimethyl-L-lysine + 2 2-Oxoglutarate + 2 Oxygen <=> Protein N6-methyl-L-lysine + 2 Succinate + 2 Formaldehyde + 2 CO2
   note: natural substrates
   ids: 
- [histone H3]-trimethyl-L-lysine9 demethylase (EC 1.14.11.66); [histone H3]-trimethyl-L-lysine4 demethylase (EC 1.14.11.67); [histone H3]-trimethyl-L-lysine27 demethylase (EC 1.14.11.68); [histone H3]-trimethyl-L-lysine36 demethylase (EC 1.14.11.69): Protein N6,N6,N6-trimethyl-L-lysine + 2-Oxoglutarate + Oxygen <=> Protein N6,N6-dimethyl-L-lysine + Succinate + Formaldehyde + CO2
   note: natural substrates
   ids: 
- [histone H3]-trimethyl-L-lysine4 demethylase (EC 1.14.11.67): Protein N6,N6,N6-trimethyl-L-lysine + 3 2-Oxoglutarate + 3 Oxygen <=> Protein lysine + 3 Succinate + 3 Formaldehyde + 3 CO2
   note: natural substrates
   ids: 
-  (EC 1.14.11): Indole-3-acetate + 2-Oxoglutarate + Oxygen <=> 2-Oxoindole-3-acetate + Succinate + CO2
   note: natural substrates
   ids: 
- alkyl sulfatase (EC 1.14.11.77): Alkyl sulfate + 2-Oxoglutarate + Oxygen <=> Aldehyde + Succinate + CO2 + Sulfate
   note: natural substrates
   ids: 
- 2'-deoxymugineic-acid 2'-dioxygenase (EC 1.14.11.24): 3-Epihydroxy-2'-deoxymugineic acid + 2-Oxoglutarate + Oxygen <=> 3-Epihydroxymugineic acid + Succinate + CO2
   note: natural substrates
   ids: 
- peptide-aspartate beta-dioxygenase (EC 1.14.11.16): [protein]-L-aspartate + dioxygen + 2-oxoglutarate = [protein]-3-hydroxy-L-aspartate + succinate + CO2
   note: natural substrates, protein
   ids: MetaCyc PEPTIDE-ASPARTATE-BETA-DIOXYGENASE-RXN
- hypoxia-inducible factor-proline dioxygenase (EC 1.14.11.29): [hypoxia inducible factor (HIF) alpha subunit]-L-proline + 2-oxoglutarate + dioxygen = [hypoxia inducible factor (HIF) alpha subunit]-trans 4-hyroxy-L-proline + succinate + CO2
   note: natural substrates, protein
   ids: MetaCyc RXN-11320
- hypoxia-inducible factor-asparagine dioxygenase (EC 1.14.11.30): [hypoxia inducible factor (HIF) alpha subunit]-L-asparagine + 2-oxoglutarate + dioxygen = [hypoxia inducible factor (HIF) alpha subunit]-(3S)-hydroxy-L-asparagine + succinate + CO2
   note: natural substrates, protein
   ids: MetaCyc RXN-11321
- DNA oxidative demethylase (EC 1.14.11.33): methylated nucleobase within DNA + dioxygen + 2-oxoglutarate = nucleobase within DNA + CO2 + formaldehyde + succinate
   note: natural substrates, nucleotide, protein
   ids: MetaCyc RXN-12353
-  (EC 1.14.11): L-threonine + 2-oxoglutarate + dioxygen = 4-hydroxy-L-threonine + succinate + CO2
   note: natural substrates
   ids: MetaCyc RXN-13639
- tRNAPhe (7-(3-amino-3-carboxypropyl)wyosine37-C2)-hydroxylase (EC 1.14.11.42): 7-[(3S)-(3-amino-3-carboxypropyl)]-wyosine37 in tRNAPhe + 2-oxoglutarate + dioxygen = 7-(2-hydroxy-3-amino-3-carboxypropyl)-wyosine37 in tRNAPhe + succinate + CO2
   note: natural substrates, nucleotide
   ids: MetaCyc RXN-14538
-  (EC 1.14.11.M8): omega-(methylsulfinyl)alkyl-glucosinolate + dioxygen = alkenyl-glucosinolate + methanesulfonate + H+
   note: The |FRAME:CPD-3746| product of this reaction is hypothetical. It is based on a general description of the reaction provided in |CITS: [11251105]|.; natural substrates, generic
   ids: MetaCyc RXN-18180
-  (EC 1.14.11.M9): omega-(methylsulfinyl)alkyl-glucosinolate + dioxygen + H2O = omega-hydroxyalkyl glucosinolate + methanesulfonate + H+
   note: natural substrates, generic
   ids: MetaCyc RXN-18181
- alkyl sulfatase (EC 1.14.11.77): butyl sulfate + dioxygen + 2-oxoglutarate = 1-butanal + succinate + CO2 + sulfate + H+
   note: natural substrates
   ids: MetaCyc RXN-20180
-  (EC 1.14.11.M17): [protein]-Nomega,N'omega-dimethyl-L-arginine + dioxygen + 2-oxoglutarate = [protein]-L-arginine + succinate + CO2 + formaldehyde
   note: natural substrates, protein
   ids: MetaCyc RXN-20595
-  (EC 1.14.11.M18): [protein]-Nomega,Nomega-dimethyl-L-arginine + dioxygen + 2-oxoglutarate = [protein]-L-arginine + succinate + CO2 + formaldehyde
   note: natural substrates, protein
   ids: MetaCyc RXN-20597
-  (EC 1.14.11): [histone H3] N6-methyl-L-lysine-79 + 2-oxoglutarate + dioxygen = [histone H3]-L-lysine-79 + formaldehyde + succinate + CO2
   note: natural substrates, protein
   ids: MetaCyc RXN-20638
-  (EC 1.14.11): N-geranyl-L-glutamate + dioxygen + 2-oxoglutarate = dainate A + succinate + CO2 + H2O + H+
   note: natural substrates
   ids: MetaCyc RXN-20905
- mRNA N1-methyladenine demethylase (EC 1.14.11.54): N1-methyladenine in RNA + 2-oxoglutarate + dioxygen = adenine in RNA + CO2 + formaldehyde + succinate
   note: natural substrates, nucleotide
   ids: MetaCyc RXN-21233
- mRNA N1-methyladenine demethylase (EC 1.14.11.54): N3-methylcytosine in RNA + 2-oxoglutarate + dioxygen = cytosine in RNA + CO2 + formaldehyde + succinate + H+
   note: natural substrates, nucleotide
   ids: MetaCyc RXN-21235
-  (EC 1.14.11): 2-methylthiocytosine32 in tRNA + 2-oxoglutarate + dioxygen = 2-thiocytosine32 in tRNA + formaldehyde + succinate + CO2
   note: natural substrates, nucleotide
   ids: MetaCyc RXN-21236